Reaction: NADH (MNXM10) + H(+) (MNXM1) + oxaloacetate (MNXM46) = (S)-malate (MNXM1107192) + NAD(+) (MNXM8)
Mass and charge balanced.

The same reaction in each source database:
- BiGG: H+ + Nicotinamide adenine dinucleotide - reduced + Oxaloacetate = L-Malate + Nicotinamide adenine dinucleotide
- BiGG: L-Malate + Nicotinamide adenine dinucleotide = H+ + Nicotinamide adenine dinucleotide - reduced + Oxaloacetate
- KEGG: (S)-Malate + NAD+ <=> Oxaloacetate + NADH + H+
- MetaCyc: (S)-malate + NAD+ <=> oxaloacetate + NADH + H+
- Rhea: (S)-malate + NAD(+) = oxaloacetate + NADH + H(+)
- SABIO-RK: NAD+ + L-Malate = NADH + H+ + Oxaloacetate
- ModelSEED: NAD + L-Malate = NADH + Oxaloacetate + H+
- VMH: Nicotinamide adenine dinucleotide + L-malate => h + Nicotinamide adenine dinucleotide - reduced + Oxaloacetate

Names: Malate dehydrogenase; Malate dehydrogenase, flagellar; Malate dehydrogenase, chloroplast; Malate dehydrogenase mitochondrial; Malate dehydrogenase peroxisomal; (S)-malate:NAD+ oxidoreductase; malate dehydrogenation; L-malate dehydrogenase; L-malate-NAD+ oxidoreductase; NAD-L-malate dehydrogenase; NAD-dependent malate dehydrogenase; NAD-dependent malic dehydrogenase; NAD-linked malate dehydrogenase; NAD-malate dehydrogenase; NAD-malic dehydrogenase; NAD-specific malate dehydrogenase; R00342; malate (NAD) dehydrogenase; malate dehydrogenase; malate dehydrogenase (NAD); malate dehydrogenase (other direction); malic acid dehydrogenase; malic dehydrogenase; MALATE-DEH-RXN.m; RXN-13408.d; MAL-DEH-GLYOX-RXN.x; R_MDHgi; L-lactate dehydrogenase; malate dehydrogenase [NAD(P)(+)]; (S)-malate dehydrogenase (NAD(+), oxaloacetate-forming); malate dehydrogenase (NADP(+))
EC numbers: 1.1.1.27 (L-lactate dehydrogenase); 1.1.1.299 (malate dehydrogenase [NAD(P)(+)]); 1.1.1.37 ((S)-malate dehydrogenase (NAD(+), oxaloacetate-forming)); 1.1.1.82 (malate dehydrogenase (NADP(+)))
Source identifiers: BiGG MDH, BiGG MDHf, BiGG MDHh, BiGG MDHi2, BiGG MDHm, BiGG MDHp, KEGG R00342, MetaCyc MALATE-DEH-RXN, Rhea 21432, SABIO-RK 113, ModelSEED rxn00248, ModelSEED rxn20068, ModelSEED rxn23652, ModelSEED rxn27976, ModelSEED rxn34245, VMH MDH, VMH MDHm, VMH MDHx
MetaNetX MNXR101439
